Advances on Innate Immune Evasion by Avian Immunosuppressive Viruses
Advances on Innate Immune Evasion by Avian Immunosuppressive Viruses. Hongnuan Wang, et al. Front Immunol. 2022;13:901913. PMC9133627, F1

Schematic diagram of avian immunosuppressive viruses evading innate immune response in chicken. Evasion of the PRRs-mediated type I interferon signaling pathway and IFNAR-JAK-STAT signaling pathway by IBDV, MDV, ALV etc. IBDV, MDV and ALV exploit both viral and host proteins to evade innate immune response. IBDV and ALV mainly evade the innate immunity by inhibiting MDA5-mediated signaling pathway, while MDV evades the innate immunity by inhibiting cGAS-STING signaling pathway. IFNα/β promote the expression of ISGs by autocrine and paracrine action. MDA5, melanoma-differentiation-associated gene 5; API5, apoptosis inhibitor 5; TRAF3, tumor necrosis factor receptor associated factor 3; STAU1, staufen1; MAVS, mitochondrial antiviral signaling protein; NF-κB, nuclear factor-kappa B; NEMO, nuclear factor (NF)-kappaB essential modulator; IKKα, NF-kappaB kinase subunit alpha; IKKβ, nuclear factor kappa-B kinase beta; IκBα/β, nuclear factor kappa-B-α/β; IKKζ, nuclear factor kappa-B kinase zeta; IKKϵ, nuclear factor kappa-B kinase epsilon; AP-1, activating protein-1; GILZ, glucocorticoid-induced leucine zipper; DOT1L, disruptor of Telomeric silencing 1-like; cGAMP, cyclic GMP-AMP; cGAS, cyclic GMP-AMP synthase; STING, stimulator of interferon genes; TBK1, TANK-binding kinase 1; IRF, interferon regulatory transcription factor; IFNAR, interferon-α/β receptor; JAK1, Janus kinase 1; TYK2, tyrosine kinases 2; STAT, signal transducers and activators of transcription; SOCS, suppressor of cytokine signaling; SH2-CIS, Cytokine-inducible Src homology 2 -containing protein; ISGs, interferon-stimulated genes; P, phosphate; SUMO, SUMOylation.

Text mining of the figure suggests these Homo sapiens genes: TRAF3, MAVS, IRF7, CGAS, TYK2, IFNAR2, STAT2, IRF9
Text mining of the figure suggests these Mus musculus genes: Traf3, Mavs, Irf7, Ifna, Cgas, Tyk2, Ifnar2, Stat2, Irf9
